A KEGG ortholog group

Reactions catalysed:
- 3-Hydroxy-2-methylpyridine-4,5-dicarboxylate <=> 3-Hydroxy-2-methylpyridine-5-carboxylate + CO2 (R03461)

Pathways:
- Vitamin B6 metabolism (map00750)
- Microbial metabolism in diverse environments (map01120)

Functional classification:
- Enzymes > 4. Lyases > 4.1  Carbon-carbon lyases > 4.1.1  Carboxy-lyases > 4.1.1.51  this ortholog

The ortholog described above: 3-hydroxy-2-methylpyridine-4,5-dicarboxylate 4-decarboxylase
KEGG ortholog K18613
EC: 4.1.1.51

Cross-references:
- COG: COG0235
- GO: 0047431

References:
- Mukherjee T et al. Gene identification and structural characterization of the pyridoxal 5'-phosphate degradative protein 3-hydroxy-2-methylpyridine-4,5-dicarboxylate decarboxylase from mesorhizobium loti MAFF303099. Biochemistry 46:13606-15 (2007) doi:10.1021/bi701439j
